Pathway figure: Pentose phosphate pathway
Paper: Integrated omics analyses reveal the details of metabolic adaptation of Clostridium thermocellum to lignocellulose-derived growth inhibitors released during the deconstruction of switchgrass. Suresh Poudel, et al. Biotechnol Biofuels. 2017;10:14. PMC5223564, F4

Caption: Pentose phosphate pathway. All the enzymes required were detected in mass spectrometry experiments. The red arrow in the pathway refers to the significant enzymes that belong to clusters 3 or 4. The green arrow refers to the significant enzymes that belong to clusters 1 and 2. The blue arrow refers to the enzymes that were detected in mass spectrometry but were not significantly changing over time. 1. Glucose-6-phosphate isomerase Cthe_0217; 2. Transketolase subunit A Cthe_2443, 2704; 3. Ribulose-5-phosphate 3-epimerase Cthe_0576; 4. Ribose-5-phosphate 3-isomerase Cthe_2597; 5. Ribose-phosphate pyrophosphokinase Cthe_2630; 6. Phosphopentomutase Cthe_0677; Phosphoglucomutase Cthe_1265; 7. 6-Phosphofructokinase Cthe_0347; 8. Fructose-bisphosphate aldolase Cthe_0349 and 9. Deoxyribose-phosphate aldolase Cthe_1943
